A KEGG ortholog group

[Pathways]
* Cornified envelope formation (map04382)

Name of this ortholog: protein S100-A14
KEGG ortholog K23767
Symbol: S100A14

[Genes in model organisms]
* Homo sapiens (human): S100A14
* Rattus norvegicus (rat): S100a14
